Curated chemical-gene interactions, Comparative Toxicogenomics Database
Organism: Danio rerio

Effects on cell and tissue processes:
- the compound affects growth plate cartilage chondrocyte development, in Embryo, Nonmammalian, Facial Bones (PMID 33548570)

Compound: GSK 4716 (MeSH C545235)
